EC 2.4.1.296: anthocyanidin 3-O-coumaroylrutinoside 5-O-glucosyltransferase (BRENDA)
Reaction: UDP-alpha-D-glucose + an anthocyanidin 3-O-[2-O-(4-coumaroyl)-alpha-L-rhamnosyl-(1->6)-beta-D-glucoside] = UDP + an anthocyanidin 3-O-[2-O-(4-coumaroyl)-alpha-L-rhamnosyl-(1->6)-beta-D-glucoside] 5-O-beta-D-glucoside
Class: Transferases > Glycosyltransferases > Hexosyltransferases
Synonyms: 5-GT, anthocyanin 5-O-glucosyltransferase, petunia 5-GT, PH1, UDP-glucose:anthocyanin 5-O-glucosyltransferase

Protein in Petunia x hybrida: two copies gene [Yamazaki 2002]; gene gene Anl [Jonsson 1984]
Natural substrates and products in Petunia x hybrida: UDP-alpha-D-glucose + delphinidin 3-O-(4-coumaroyl)-rutinoside -> UDP + delphinidin 3-O-(4-coumaroyl)-rutinoside 5-O-beta-D-glucoside (PH1 represents a 5-GT that exhibits a strict substrate specificity towards its biosynthetically proper substrate, delphinidin 3-(4-coumaroyl)-rutinoside) [Yamazaki 2002]; UDP-alpha-D-glucose + delphinidin 3-O-[2-O-(4-coumaroyl)-alpha-L-rhamnosyl-(1->6)-beta-D-glucoside] -> UDP + delphinidin 3-O-[2-O-(4-coumaroyl)-alpha-L-rhamnosyl-(1->6)-beta-D-glucoside] 5-O-beta-D-glucoside (i.e. delphinidin 3-(4-coumaroyl)-rutinoside) [Jonsson 1984]; UDP-alpha-D-glucose + petunidin 3-O-[2-O-(4-coumaroyl)-alpha-L-rhamnosyl-(1->6)-beta-D-glucoside] -> UDP + petunidin 3-O-[2-O-(4-coumaroyl)-alpha-L-rhamnosyl-(1->6)-beta-D-glucoside] 5-O-beta-D-glucoside (i.e. petunidin 3-(4-coumaroyl)-rutinoside) [Jonsson 1984]
Substrates and products in Petunia x hybrida: the recombinant PH1 protein exhibited a strict substrate specificity towards anthocyanidin 3-acylrutinoside. No activity with delphinidin 3-rutinoside, cyanidin 3-O-rutinoside, delphinidin 3-O-glucoside, pelargonidin 3-O-glucoside, cyanidin 3-O-glucoside, cyanidin 3-O-caffeoyl-glucoside, and with cyanidin 3,5-diglucoside and cyanidin [Yamazaki 2002]; UDP-alpha-D-glucose + delphinidin 3-O-(4-coumaroyl)-rutinoside -> UDP + delphinidin 3-O-(4-coumaroyl)-rutinoside 5-O-beta-D-glucoside [Yamazaki 2002]; substrate specificity, overview. No activity with delphinidin 3-rutinoside, cyanidin 3-rutinoside, and delphinidin 3-glucoside [Jonsson 1984]
Metals and ions in Petunia x hybrida: no stimulation by 1 mM Mg2+ or Ca2+ [Jonsson 1984]
Inhibitors (-) in Petunia x hybrida: no inhibition by EDTA at 5 mM [Jonsson 1984]
KM in Petunia x hybrida: 0.003 mM for delphinidin 3-O-[2-O-(4-coumaroyl)-alpha-L-rhamnosyl-(1->6)-beta-D-glucoside] (pH 8.3, 30°C) [Jonsson 1984]; 0.003 mM for petunidin 3-O-[2-O-(4-coumaroyl)-alpha-L-rhamnosyl-(1->6)-beta-D-glucoside] (pH 8.3, 30°C) [Jonsson 1984]; 0.22 mM for UDP-alpha-D-glucose (pH 8.3, 30°C) [Jonsson 1984]
Specific activity in Petunia x hybrida: 0.05 µmol/min/mg (purified native enzyme, pH 8.3, 30°C) [Jonsson 1984]
Function in Petunia x hybrida: evolution (PH1 belongs to the 5-GT subfamily of the superfamily of glycosyltransferases) [Yamazaki 2002]; physiological function (glucosylation at the 5-O-position of anthocyanins, which is catalyzed by anthocyanin 5-O-glucosyltransferase, is an important step to produce stable complexes in co-pigmentation, resulting in a bright reddish-purple color from dull violet or pure red) [Yamazaki 2002]
Source tissue in Petunia x hybrida: flower [Yamazaki 2002, Jonsson 1984]; flower bud [Yamazaki 2002]; mRNA expression of 5-GT increases in the early developmental stages of the flower, reaching the maximum at the stage before flower opening [Yamazaki 2002]; pollen [Jonsson 1984]
Subunits in Petunia x hybrida: x * 52163, PH1, sequence calculation [Yamazaki 2002]; x * 52000, SDS-PAGE [Jonsson 1984]
Molecular weight in Petunia x hybrida: 52163 Da (x * 52163, PH1, sequence calculation) [Yamazaki 2002]; 52000 Da (x * 52000, SDS-PAGE) [Jonsson 1984]
pH optimum in Petunia x hybrida: 8.5 (assay at) [Yamazaki 2002]; 8.3 [Jonsson 1984]
Temperature optimum in Petunia x hybrida: 30 °C (assay at) [Yamazaki 2002, Jonsson 1984]
pI in Petunia x hybrida: 4.75 (chromatofocusing) [Jonsson 1984]
Cloning in Petunia x hybrida: PH1, cloning by hybridization screening, DNA and amino acid sequence determination and analysis, sequence comparison and phylogenetic analysis, expression in Saccharomyces cerevisiae strain G1315 [Yamazaki 2002]
Purification in Petunia x hybrida: 30fold from flowers, by ammonium sulfate fractionation, desalting gel filtration, separation of the 5-O-glucosyltransferase from the anthocyanidin 3-O-glucosyltransferase by chromatofocusing, followed by ultrafiltration [Jonsson 1984]
Names used in Petunia x hybrida: 5-GT [Yamazaki 2002]; petunia 5-GT [Yamazaki 2002]; PH1 [Yamazaki 2002]; UDP-glucose:anthocyanin 5-O-glucosyltransferase [Yamazaki 2002]; anthocyanin 5-O-glucosyltransferase [Jonsson 1984]

Protein in Petunia x hybrida Surfinia Purple: two copies gene [Yamazaki 2002]
Natural substrates and products in Petunia x hybrida Surfinia Purple: UDP-alpha-D-glucose + delphinidin 3-O-(4-coumaroyl)-rutinoside -> UDP + delphinidin 3-O-(4-coumaroyl)-rutinoside 5-O-beta-D-glucoside (PH1 represents a 5-GT that exhibits a strict substrate specificity towards its biosynthetically proper substrate, delphinidin 3-(4-coumaroyl)-rutinoside) [Yamazaki 2002]
Substrates and products in Petunia x hybrida Surfinia Purple: the recombinant PH1 protein exhibited a strict substrate specificity towards anthocyanidin 3-acylrutinoside. No activity with delphinidin 3-rutinoside, cyanidin 3-O-rutinoside, delphinidin 3-O-glucoside, pelargonidin 3-O-glucoside, cyanidin 3-O-glucoside, cyanidin 3-O-caffeoyl-glucoside, and with cyanidin 3,5-diglucoside and cyanidin [Yamazaki 2002]; UDP-alpha-D-glucose + delphinidin 3-O-(4-coumaroyl)-rutinoside -> UDP + delphinidin 3-O-(4-coumaroyl)-rutinoside 5-O-beta-D-glucoside [Yamazaki 2002]

References:
[Yamazaki 2002] Yamazaki, M.; Yamagishi, E.; Gong, Z.; Fukuchi-Mizutani, M.; Fukui, Y.; Tanaka, Y.; Kusumi, T.; Yamaguchi, M.; Saito, K. Two flavonoid glucosyltransferases from Petunia hybrida: molecular cloning, biochemical properties and developmentally regulated expression (2002), Plant Mol. Biol., 48, 401-411.
[Jonsson 1984] Jonsson, L.M.V.; Aarsman, M.E.G.; van Diepen, J.; de Vlaming, P.; Smit, N.; Schram, A.W. Properties and genetic control of anthocyanin 5-O-glucosyltransferase in flowers of Petunia hybrida (1984), Planta, 160, 341-347.